Schematic model for EGFR-PI3K/AKT signaling activation induced by Notch1C1133Y mutation
A novel Notch1 missense mutation (C1133Y) in the Abruptex domain exhibits enhanced proliferation and invasion in oral squamous cell carcinoma. Yang Zheng, et al. Cancer Cell Int. 2018;18:6. PMC5759178, Fig. 6

Schematic model for EGFR-PI3K/AKT signaling activation induced by Notch1C1133Y mutation. a Schematic depiction of Abruptex domain C1133Y mutation and S1-3 cleavages in Notch1 receptor protein. EGF epidermal growth factor, LNR Lin/Notch repeats, HD (N and C regions), heterodimerization domain, TM transmembrane domain, RAM RBP-Jκ-associated molecule region, ANK ankyrin repeats, TAD transactivation domain, PEST sequence rich in proline, glutamic acid, serine, and threonine. S1-3, S1-3 cleavages. Black arrows indicate the sites of the cleavages. Red arrow indicates the site of the C1133Y mutation. b Model for aberrant EGFR-PI3K/AKT signaling pathway activation by Notch1 C1133Y mutation. The Notch1 protein is synthesized in endoplasmic reticulum and is transported to Golgi complex for S1-cleavage. The S1-cleaved mature Notch1 protein is presented on cell surface, where it has an inhibitory effect on EGFR phosphorylation. The ligand binding causes cleavage of the receptor at the S2-cleavage site. The remaining Notch1 receptor undergoes further cleavage at the S3 site, freeing the NICD domain. The NICD translocates to the nucleus where it binds to the DNA-binding protein CSL and was recognized by the transcriptional coactivator Mastermind (MAM). The triprotein complex recruits additional coactivators (Co-A) to activate target genes. In this study, we find that the Notch1 signaling has an inhibitory effect on EGFR activation. When Notch1 C1133Y mutation occurs, Notch1 protein is arrested in endoplasmic reticulum and is unable to be transported to Golgi complex for S1-cleavage, thus the canonical Notch1 signaling activation is disrupted. The PI3K/AKT signaling is activated by Notch1 protein arrest in endoplasmic reticulum induced by Notch1 C1133Y mutation. Moreover, the loss of inhibitory effect by Notch1 loss-of-function mutation can also induces EGFR phosphorylation, thus activating PI3K/AKT signaling. NECD Notch1 extracellular domain, NICD Notch1 intracellular domain

Candidate Homo sapiens genes, from OCR of the figure and alias matching: HDC, NOTCH1, HEY, EGFR
